Cd2ap-Cdh3-Ctnnd1-Nphs1 complex
Organism: Rattus norvegicus
Source: CORUM 5.0

Subunits:
- 
- Cd2ap
- Ctnnd1
- Nphs1